Pathway: ADP-L-glycero-beta-D-manno-heptose biosynthesis
Organism: Salmonella choleraesuis (strain SC-B67)

Class: Nucleotide-sugar biosynthesis

Sub-pathway: ADP-L-glycero-beta-D-manno-heptose from D-glycero-beta-D-manno-heptose 7-phosphate
Step 1 of 4: Bifunctional protein HldE, gene hldE (SCH_3147), UniProt Q57JQ9, EC 2.7.1.167, 2.7.7.70
  D-glycero-beta-D-manno-heptose 7-phosphate + ATP = D-glycero-beta-D-manno-heptose 1,7-bisphosphate + ADP + H(+) [RHEA:27473]
  D-glycero-beta-D-manno-heptose 1-phosphate + ATP + H(+) = ADP-D-glycero-beta-D-manno-heptose + diphosphate [RHEA:27465]
  Function: Catalyzes the phosphorylation of D-glycero-D-manno-heptose 7-phosphate at the C-1 position to selectively form D-glycero-beta-D-manno-heptose-1,7-bisphosphate.
  Function: Catalyzes the ADP transfer from ATP to D-glycero-beta-D-manno-heptose 1-phosphate, yielding ADP-D-glycero-beta-D-manno-heptose.
  Evidence for the pathway: by sequence model
Step 3 of 4: Bifunctional protein HldE, gene hldE (SCH_3147), UniProt Q57JQ9, EC 2.7.1.167, 2.7.7.70
  D-glycero-beta-D-manno-heptose 7-phosphate + ATP = D-glycero-beta-D-manno-heptose 1,7-bisphosphate + ADP + H(+) [RHEA:27473]
  D-glycero-beta-D-manno-heptose 1-phosphate + ATP + H(+) = ADP-D-glycero-beta-D-manno-heptose + diphosphate [RHEA:27465]
  Evidence for the pathway: by sequence model
Step 4 of 4: ADP-L-glycero-D-manno-heptose-6-epimerase, gene hldD (SCH_3633), UniProt Q57IC3, EC 5.1.3.20
  ADP-D-glycero-beta-D-manno-heptose = ADP-L-glycero-beta-D-manno-heptose [RHEA:17577]
  Cofactors: NADP(+)
  Evidence for the pathway: by sequence model
